MNXR149933: reaction in the MetaNetX namespace

Reaction: 3-Dehydroteasterone = Typhasterol
Not balanced or not checked.
Compounds:
- 3-Dehydroteasterone (MNXM734863; keggC:C15792), C28H46O4, charge 0, SMILES CC(C)[C@H](C)[C@@H](O)[C@H](O)[C@@H](C)[C@H]1CCC2[C@@H]3CC(=O)[C@H]4CC(=O)CC[C@]4(C)[C@H]3CC[C@@]21C
- Typhasterol (MNXM741027; keggC:C15793), C28H48O4, charge 0, SMILES CC(C)[C@H](C)[C@@H](O)[C@H](O)[C@@H](C)[C@H]1CCC2[C@@H]3CC(=O)[C@H]4C[C@H](O)CC[C@]4(C)[C@H]3CC[C@@]21C

The same reaction in each source database:
- KEGG R07469: 3-Dehydroteasterone <=> Typhasterol
